germacrene A biosynthetic gene cluster (FunBGCs FBGC00449)

Organism: Coprinopsis cinerea okayama7#130
Core enzymes: TC (Class1)

Genes, in cluster order
- cop2 (CC1G_10050; XP_001836556.1): terpene synthase Cop2

References: PMID 19400802, doi:10.1111/j.1365-2958.2009.06717.x